Possible Homo sapiens genes, matched automatically to the figure's text: MFF, CAD, C2, TLR2, MYD88, CD36, MT-CO2, STAT6, GATA3, JAK1, JAK3, IL4, IL13, CXCL9, CXCL10

Caption: Schematic representation of immunometabolic and bioenergetic changes in a macrophage infected with Mycobacterium tuberculosis. Upon Mtb infection, host macrophage is activated by sensing several bacterial proteins, lipids, carbohydrates through various receptors (such as IL-1R, TLR2, CD36). The macrophage activation leads to a multitude of hostile cellular, immunological, metabolic, bioenergetic changes toward bacterial clearance, denoted as M1. The M1 phase is characterized by an increased glycolytic flux (A), known as the Warburg-like effect. The changes during this phase are mainly brought about by NFkB (B) and HIF-1α (C), which induce the transcription of glycolytic enzymes. At the immunological front, pro-inflammatory cytokines and chemokines, including IL-1α/β, IL-6, IL-12, CXCL9, and CCL10, are secreted (F), which directly or indirectly contribute to bacterial clearance. During this phase, ROS is generated that is channeled into phagosomes to impose oxidative stress and as a signal for various cell death modalities. However, in the M2 phase, Mtb takes control over the cell and modulates the immunological, metabolic, and bioenergetic processes with the induction of PPAR-γ (I), PGC-1α and STAT-6 (G). They contribute to dampening the pro-inflammatory responses by secretion of IL-10 and alter lipid metabolism (H), favoring carbon rerouting through fatty acids and accumulation of fatty acids in the form of lipid droplets (D,I), converting the macrophages to what are known as “foamy macrophages.” PPAR-γ also contributes to the synthesis of PGE2 and COX2 (I), which inhibit apoptosis and divert the cell toward necrosis, a cell death mode essential for the dissemination of Mtb. ESAT-6 signals to converts the M1 phase to M2 by reinforcing the GPR109A pathway, which has anti-lipase activity (E).The pathways related to M1 are shown in blue dotted lines, and those related to M2 are shown in solid pink lines. The upper panel (K–M) shows the distinctions in the internal membrane structure of mitochondria and the changes in bioenergetic metabolism with accumulated metabolites and up-regulated enzymes in red. The metabolic changes take a turn through increased glycolytic flux (A) and decreased OXPHOS in M1 as compared to M0 compare upper panels (K,L). The TCA cycle breaks at two points contributing to the accumulation of succinate, itaconate, and α-ketoglutarate (K), which display microbicidal properties at various points. The TCA cycle is reinstated in M2, where Mtb takes control of host macrophage by modulating host defenses through altered energy metabolism. NADP oxidase subunits occur more abundantly upon infection in the mitochondrial membranes. Besides, the Ca2+ dynamics play a key role in the homeostasis of mitochondria; an increased Ca2+ level causes mitochondrial fragmentation, which co-relates with the increased presence of fission proteins (DRP1/MFF) and decreased presence of fusion proteins (MFN1/2). Bioenergetic processes are altered as compared to M0 with decreased OXPHOS, ATP (L) that correlates with the decreased number of ATP synthase subunits. The figure has been made using the Biorender app.
Paper: Mycobacterial Control of Host Mitochondria: Bioenergetic and Metabolic Changes Shaping Cell Fate and Infection Outcome. Krishnaveni Mohareer, et al. Front Cell Infect Microbiol. 2020;10:457. PMC7554303, F3
Pathway figure: Immunometabolic and bioenergetic changes in a macrophage infected with Mycobacterium tuberculosis
